superpathway of pyrimidine ribonucleosides degradation

Organism: Homo sapiens
Source: HumanCyc 17.1

Identifier: PWY-7209
Pathway class: Pyrimidine Nucleobase Degradation; Pyrimidine Ribonucleoside Degradation

Reaction steps:
1. H2O + cytidine => ammonia + uridine (EC 3.5.4.5; CYTIDEAM2-RXN)
   enzyme: Activation-induced cytidine deaminase, encoded by AICDA
   enzyme: cytidine deaminase, encoded by CDA; evidence: experimental, PMID 7923172. Note: This enzyme catalyzes the deamination of cytidine and 2'-deoxycytidine to the respective uridine and 2'-deoxyuridine nucleosides. The enzyme was purified 47,000-fold to homogeneity from human placenta and found to be a homotetramer [PMID 7923172]. Using a partial amino acid sequence to design PCR primers, a cDNA has been amplified from a human liver cDNA library.The gene has been expressed in Escherichia coli, and the recombinant protein had a high cytidine deaminase activity [PMID 7923172]. In an independent study a different cDNA has been isolated and used for expression in E. coli with similar results [PMID 8422236]. That study also showed that the mRNA is highly expressed in granulocytes, while expression is very low in fibroblasts, chondrocytes, monocytes, and T- as well as B-cell lines. A later study showed that the enzyme is a potent growth inhibitor of granulocyte-macrophage colony-forming cells, most probably by depleting the cytidine and deoxycytidine pool required for DNA synthesis [PMID 9596658]. The gene has been assigned to chromosome 1 band p35-p36.2 [PMID 8001985]. It consists of four exons and one major and multiple minor transcription initiation sites [PMID 9878810]. The crystal structure of the human enzyme has been reported as a complex with a tight-binding inhibitor, diazepinone riboside [PMID 15689149].
2. phosphate + uridine <=> α-D-ribose-1-phosphate + uracil (EC 2.4.2.2, 2.4.2.3; URPHOS-RXN)
   enzyme: uridine phosphorylase, encoded by UPP1; evidence: experimental, PMID 9850074. Note: The enzyme catalyzes the reversible phosphorylytic cleavage of uridine or 2'-deoxyuridine to uracil and α-D-ribose-1-phosphate or 2-deoxy-α-D-ribose 1-phosphate, respectively. The cleavage products are used for the salvage of pyrimidine bases. The human HS00053 gene encoding the enzyme has been assigned to chromosome 7 [PMID 752472]. A cDNA clone was isolated from a human colorectal tumor cell line (HCT116) DNA library [PMID 7488099]. The gene was expressed in COS-7 cells and demonstrated specific enzyme activity with uridine. Antibodies raised against the murine enzyme were used to screen a human liver expression library and isolate another clone that contained the entire open reading frame of the human gene [PMID 9850074]. The cDNA was expressed in Escherichia coli as a maltose binding protein fusion, and the recombinant protein was purified after cleaving the maltose binding protein portion. Characterization of the purified protein showed that it prefers uridine, but accepts 2'-deoxyuridine and thymidine as alternative substrates [PMID 9850074].
   enzyme: uridine phosphorylase, encoded by UPP2
3. H+ + uracil + NADPH => 5,6-dihydrouracil + NADP+ (EC 1.3.1.2; 1.3.1.2-RXN)
   enzyme: Dihydropyrimidine dehydrogenase [NADP+], encoded by DPYD; located in cytoplasm; evidence: experimental, PMID 14705962
4. 5,6-dihydrouracil + H2O => H+ + 3-ureidopropionate (EC 3.5.2.2; DIHYDROPYRIMIDINASE-RXN)
   enzyme: Dihydropyrimidinase-related protein 2, encoded by DPYSL2
   enzyme: Dihydropyrimidinase-related protein 5, encoded by DPYSL5
   enzyme: Dihydropyrimidinase-related protein 4, encoded by DPYSL4
   enzyme: Dihydropyrimidinase-related protein 1, encoded by CRMP1
   enzyme: Dihydropyrimidinase-related protein 3, encoded by DPYSL3
   enzyme: Dihydropyrimidinase, encoded by DPYS; evidence: experimental, PMID 9718352
5. H2O + H+ + 3-ureidopropionate => ammonia + β-alanine + CO2 (EC 3.5.1.6; BETA-UREIDOPROPIONASE-RXN)
   enzyme: Beta-ureidopropionase, encoded by UPB1; evidence: experimental, PMID 11508704

Genes (12): AICDA, CDA, UPP1, UPP2, DPYD, DPYSL2, DPYSL5, DPYSL4, CRMP1, DPYSL3, DPYS, UPB1
